UMP biosynthesis via de novo pathway in Synechocystis sp. (strain ATCC 27184 / PCC 6803 / Kazusa)

Class: Pyrimidine metabolism

Sub-pathway: (S)-dihydroorotate from bicarbonate
Step 1 of 3: Carbamoyl phosphate synthase small chain, gene carA (sll1498), UniProt P74587, EC 6.3.5.5
  hydrogencarbonate + L-glutamine + 2 ATP + H2O = carbamoyl phosphate + L-glutamate + 2 ADP + phosphate + 2 H(+) [RHEA:18633]
  L-glutamine + H2O = L-glutamate + NH4(+) [RHEA:15889]
  Evidence for the pathway: by sequence model
Step 1 of 3: Carbamoyl phosphate synthase large chain, gene carB (sll0370), UniProt Q55756, EC 6.3.4.16, 6.3.5.5
  hydrogencarbonate + L-glutamine + 2 ATP + H2O = carbamoyl phosphate + L-glutamate + 2 ADP + phosphate + 2 H(+) [RHEA:18633]
  hydrogencarbonate + NH4(+) + 2 ATP = carbamoyl phosphate + 2 ADP + phosphate + 2 H(+) [RHEA:18029]
  Cofactors: Mg(2+), Mn(2+)
  Function: Large subunit of the glutamine-dependent carbamoyl phosphate synthetase (CPSase). CPSase catalyzes the formation of carbamoyl phosphate from the ammonia moiety of glutamine, carbonate, and phosphate donated by ATP, constituting the first step of 2 biosynthetic pathways, one leading to arginine and/or urea and the other to pyrimidine nucleotides. The large subunit (synthetase) binds the substrates ammonia (free or transferred from glutamine from the small subunit), hydrogencarbonate and ATP and carries out an ATP-coupled ligase reaction, activating hydrogencarbonate by forming carboxy phosphate which reacts with ammonia to form carbamoyl phosphate.
  Evidence for the pathway: by sequence model
Step 2 of 3: Aspartate carbamoyltransferase catalytic subunit, gene pyrB (slr1476), UniProt P74163, EC 2.1.3.2
  carbamoyl phosphate + L-aspartate = N-carbamoyl-L-aspartate + phosphate + H(+) [RHEA:20013]
  Function: Catalyzes the condensation of carbamoyl phosphate and aspartate to form carbamoyl aspartate and inorganic phosphate, the committed step in the de novo pyrimidine nucleotide biosynthesis pathway.
  Evidence for the pathway: by sequence model
Step 3 of 3: Dihydroorotase, gene pyrC (slr0406), UniProt P74438, EC 3.5.2.3
  (S)-dihydroorotate + H2O = N-carbamoyl-L-aspartate + H(+) [RHEA:24296]
  Cofactors: Zn(2+)
  Evidence for the pathway: by sequence model

Sub-pathway: orotate from (S)-dihydroorotate (quinone route)
Step 1 of 1: Dihydroorotate dehydrogenase (quinone), gene pyrD (slr1418), UniProt P74782, EC 1.3.5.2
  (S)-dihydroorotate + a quinone = orotate + a quinol [RHEA:30187]
  Cofactors: FMN
  Location: Cell membrane; Peripheral membrane protein. Lipid droplet

Sub-pathway: UMP from orotate
Step 1 of 2: Orotate phosphoribosyltransferase, gene pyrE (slr0185), UniProt Q55574, EC 2.4.2.10
  orotidine 5'-phosphate + diphosphate = orotate + 5-phospho-alpha-D-ribose 1-diphosphate [RHEA:10380]
  Cofactors: Mg(2+)
  Function: Catalyzes the transfer of a ribosyl phosphate group from 5-phosphoribose 1-diphosphate to orotate, leading to the formation of orotidine monophosphate (OMP).
  Evidence for the pathway: by sequence model
Step 2 of 2: Orotidine 5'-phosphate decarboxylase, gene pyrF (sll0838), UniProt P73761, EC 4.1.1.23
  orotidine 5'-phosphate + H(+) = UMP + CO2 [RHEA:11596]
  Function: Catalyzes the decarboxylation of orotidine 5'-monophosphate (OMP) to uridine 5'-monophosphate (UMP).
  Evidence for the pathway: by sequence model
